Reaction: H2O + 2'-Deoxyguanosine 3'-phosphate <-> Phosphate + Deoxyguanosine (SABIO-RK)

Escherichia coli: acid phosphatase (EC 3.1.3.2), aphA (P0AE22). Source: Biochemical characterization of the class B acid phosphatase (AphA) of Escherichia coli MG1655 (PMID 16297670).
  H2O + 2'-Deoxyguanosine 3'-phosphate => Deoxyguanosine + Phosphate; rate law Michaelis-Menten; recombinant; pH 6, 37 °C; Km(2'-Deoxyguanosine 3'-phosphate) 1.6e-06 M, kcat/Km(2'-Deoxyguanosine 3'-phosphate) 1.6e+07 M^-1 s^-1, concentration(unknown compound) 1.42e-08 M, kcat 26 s^-1
Homo sapiens: nucleotidase (EC 3.1.3.31).
  H2O + 2'-Deoxyguanosine 3'-phosphate => Deoxyguanosine + Phosphate; pH 6, 37 °C; Vmax 7.333e-07 mol s^-1 g^-1, Km(2'-Deoxyguanosine 3'-phosphate) 0.000126 M, concentration(unknown compound) 0.04 mg/ml, concentration(2'-Deoxyguanosine 3'-phosphate) 0 to 0.001 M, concentration(Mg2+) 0.02 M